# Olivetol Biosynthesis MetaCyc (PW126599)

Organism: Cannabis sativa
Category: Metabolic

## Description
Olivetol is a compound involved in the biosynthesis of tetrahydrocannabinol (THC). The pathway starts with Hexanoyl-CoA and adds 2 hydrogen ions and 2 malonyl-CoA which is catalyzed by the enzyme 3,5,7-trioxododecanoyl-CoA synthase or olivetol synthase to produce 3,5-dioxodecanoyl-CoA as well as 2 coenzyme A and 2 carbon dioxide as a byproduct. The 3,5-dioxodecanoyl-CoA then is catalyzed in two reactions, one making triketide pyrone by way of the enzyme triketide pyrone synthase, and the other making 3,5,7-trioxododecanoyl-CoA with the enzyme olivetol synthase along with a hydrogen ion and malonyl-CoA, 3,5,7-trioxododecanoyl-CoA then is also catalyzed in two reactions. With the ensyme olivetol synthase in one reaction it makes olivetol.. In the other reaction with the same enzyme it makes tetraketide pyrone.

## Compounds and other labels in the diagram
Hexanoyl-CoA; Malonyl-CoA

## References
PMID 9607329, PMID 18854334, PMID 22802619